A KEGG ortholog group

Pathways
Neuroactive ligand-receptor interaction (map04080)

Functional classification
KEGG Orthology (KO) > Brite Hierarchies > Protein families: signaling and cellular processes > Cytokines and neuropeptides
Cytokines and neuropeptides > Neuropeptides > GPCR binding

The ortholog described above: tuberoinfundibular peptide of 39 residues
KEGG ortholog K23143
Symbol: PTH2, TIP39

Genes in model organisms
Homo sapiens (human): PTH2
Mus musculus (house mouse): Pth2
Rattus norvegicus (rat): Pth2
Danio rerio (zebrafish): pth2

References
John MR et al. Identification and characterization of the murine and human gene encoding the tuberoinfundibular peptide of 39 residues. Endocrinology 143:1047-57 (2002) doi:10.1210/endo.143.3.8698
